EC 1.1.1.69: gluconate 5-dehydrogenase (BRENDA)
Synonyms: 5-keto D-gluconate reductase, 5-keto-D-gluconate 5-reductase, 5-keto-D-gluconate reductase, 5-ketogluconate 5-reductase, 5-ketogluconate reductase, 5KGA reductase, 5KGR, dehydrogenase, gluconate 5-, GA5DH, gluconate 5-dehydrogenase, gluconate-5-dehydrogenase, gluconate:NADP 5-oxidoreductase, GluF, GNO, GOX2187 gene product, NADPH-dependent 5-keto-D-gluconate reductase, pyrroloquinoline quinone-dependent gluconate-5-dehydrogenase, QGA-5-DH, reductase, 5-ketogluconate 5-
BRENDA pathways: ketogluconate metabolism
MetaCyc pathways: L-idonate degradation

Protein in Gluconobacter oxydans: IFO 12528; IFO 3172 and var. alpha IFO 3254; IFO 12257 and IFO 3293; IFO 3189 and IFO 3287; IFO 3272 [Chiyonobu 1975]; IFO 12528 [Adachi 1979, Ameyama 1982]; studied in [De Ley 1966]; subsp. oxydans DSM3503 [Klasen 1992]; strain DSM 2343, overexpressing enzyme [Herrmann 2004]; sldA (Q70JN9), sldB (Q70JP0) (sldA (Q70JN9): large subunit; recombinant enzyme; sldB (Q70JP0): small subunit; recombinant enzyme) [Salusjarvi 2004]; strains ATCC 621H, DSM 3503, DSM 3504 and NCIMB 8084 [Elfari 2005]; Gluconobacter oxydans suboxydans, strains DSM 2343 and MF1 [Merford 2006a]; strain DSM2343 (ATCC 621H) [Merford 2006b]; NBRC3172, also Gluconobacter suboxydans IFO12528, genetically identical with Gluconobacter oxydans 621H [Saichana 2007]
Natural substrates and products in Gluconobacter oxydans: 5-dehydro-D-gluconate + NADPH -> D-gluconate + NADP+ (the suggested physiological role of the enzyme is to reduce 5-dehydro-D-gluconate to D-gluconate to supply a carbon source and regenerate NADP+) [Adachi 1979, Ameyama 1982]; 5-dehydro-D-gluconate + NADPH -> D-gluconate + NADP+ (maximum enzyme formation at the end of the exponential growth, in the decreasing growth phase, about 65% of the maximum enzyme activity remains) [Ameyama 1982]; 5-dehydro-D-gluconate + NADPH -> D-gluconate + NADP+ [De Ley 1966]; production of 5-keto D-gluconate from D-gluconate [Saichana 2007]
Substrates and products in Gluconobacter oxydans: D-gluconate + NADP+ -> 5-dehydro-D-gluconate + NADPH [Chiyonobu 1975, Elfari 2005, Merford 2006a, Merford 2006b]; 5-dehydro-D-gluconate + NADPH -> D-gluconate + NADP+ [Adachi 1979]; 5-dehydro-D-gluconate + NADPH <=> D-gluconate + NADP+ (the rate of D-gluconate oxidation is about 60% of the rate of 5-keto-D-gluconate reduction) [Ameyama 1982]; D-gluconate + NADP+ <=> 5-dehydro-D-gluconate + NADPH (the rate of D-gluconate oxidation is about 60% of the rate of 5-keto-D-gluconate reduction) [Ameyama 1982]; 5-dehydro-D-gluconate + NADH -> D-gluconate + NAD+ (no reaction with NADH) [De Ley 1966]; 5-dehydro-D-gluconate + NADPH <=> D-gluconate + NADP+ [Klasen 1992]; D-fructose + NADPH -> 5-dehydro-D-fructose + NADP+ (10% of the activity with 5-dehydrydro-D-gluconate) [Klasen 1992]; D-gluconate + NADP+ <=> 5-dehydro-D-gluconate + NADPH [Klasen 1992]; 2,3-butanediol + NAD+ -> ? + NADH (169% of activity with D-sorbitol) [Salusjarvi 2004]; D-arabitol + NAD+ -> ? + NADH (130% of activity with D-sorbitol) [Salusjarvi 2004]; D-gluconic acid + NAD+ -> ? + NADH (8% of activity with D-sorbitol) [Salusjarvi 2004]; D-mannitol + NAD+ -> ? + NADH (74% of activity with D-sorbitol) [Salusjarvi 2004]; D-sorbitol + NAD+ -> ? + NADH [Salusjarvi 2004]; glycerol + NAD+ -> ? + NADH (138% of activity with D-sorbitol) [Salusjarvi 2004]; meso-erytritol + NAD+ -> ? + NADH (143% of activity with D-sorbitol) [Salusjarvi 2004]; ribitol + NAD+ -> ? + NADH (66% of activity with D-sorbitol) [Salusjarvi 2004]; D-glucose + ? -> 5-keto-D-gluconic acid + ? [Elfari 2005, Merford 2006a, Merford 2006b]; sorbitol + NAD+ -> ? + NADH [Elfari 2005, Merford 2006a, Merford 2006b]; 5-keto D-gluconate + NADPH -> D-gluconate + NADP+ [Saichana 2007]
Cofactors in Gluconobacter oxydans: NADP+ (cofactor) [Chiyonobu 1975, Ameyama 1982]; NADPH (cofactor) [Adachi 1979, Ameyama 1982, De Ley 1966, Klasen 1992]; NAD+ [Salusjarvi 2004, Elfari 2005, Merford 2006a, Merford 2006b]; NADH [Salusjarvi 2004]; NADP+ [Elfari 2005, Merford 2006a, Merford 2006b]; NADPH [Saichana 2007]
Metals and ions in Gluconobacter oxydans: Mn2+ (1 mM, increases the activity to 127%) [Klasen 1992]
Activators (+) in Gluconobacter oxydans: pyrroloquinoline quinone [Elfari 2005, Merford 2006b]
Inhibitors (-) in Gluconobacter oxydans: Hg2+ [Adachi 1979, Ameyama 1982]; PCMB [Adachi 1979, Ameyama 1982]; Cu2+ (1 mM, 40% loss of activity) [Klasen 1992]
KM in Gluconobacter oxydans: 0.006 mM for NADPH [Adachi 1979, Ameyama 1982]; 0.02 mM for NADP+ [Adachi 1979, Ameyama 1982]; 0.9 mM for 5-Dehydro-D-gluconate [Adachi 1979, Ameyama 1982]; 20 mM for D-gluconate [Adachi 1979, Ameyama 1982]; 0.073 mM for NADP+ [Klasen 1992]; 20.6 mM for D-gluconate [Klasen 1992]; 4.6 mM for D-arabitol (pH 5.5, 30°C) [Salusjarvi 2004]; 57 mM for D-sorbitol (pH 5.5, 30°C) [Salusjarvi 2004]; 161 mM for D-gluconic acid (pH 5.5, 30°C) [Salusjarvi 2004]
Specific activity in Gluconobacter oxydans: 69.69 µmol/min/mg [Adachi 1979, Ameyama 1982]; 40 µmol/min/mg [Klasen 1992]; 200 µmol/min/mg (pH 5.5, 30°C) [Salusjarvi 2004]
Localisation in Gluconobacter oxydans: cytoplasm [Klasen 1992]; membrane [Salusjarvi 2004, Merford 2006b]
Subunits in Gluconobacter oxydans: tetramer (4 * 25000, SDS-PAGE) [Adachi 1979, Ameyama 1982]; dimer (2 * 75000, SDS-PAGE) [Klasen 1992]; x * 80000, SDS-PAGE [Salusjarvi 2004]
Molecular weight in Gluconobacter oxydans: 25000 Da (4 * 25000, SDS-PAGE) [Adachi 1979, Ameyama 1982]; 100000 Da (gel filtration) [Ameyama 1982]; 110000 Da (gel filtration) [Ameyama 1982]; 75000 Da (gel filtration) [Klasen 1992]; 80000 Da (x * 80000, SDS-PAGE) [Salusjarvi 2004]
pH optimum in Gluconobacter oxydans: 5.5 (reduction of 5-dehydro-D-gluconate) [Adachi 1979, Ameyama 1982]; 10 (oxidation of D-gluconate in presence of NADP+) [Adachi 1979, Ameyama 1982]; 7.3-7.5 (reduction of 5-dehydro-D-gluconate) [De Ley 1966]; 9.3 (oxidation of D-gluconate) [De Ley 1966]; 5 (reduction of 5-dehydro-D-gluconate) [Klasen 1992]; 10 [Klasen 1992]; 6 [Salusjarvi 2004]
Temperature optimum in Gluconobacter oxydans: 50 °C (reduction of 5-dehydro-D-gluconate and oxidation of D-gluconate) [Adachi 1979, Ameyama 1982]
pH stability in Gluconobacter oxydans: 4 (fairly stable) [Salusjarvi 2004]; 8 (unstable) [Salusjarvi 2004]
Thermal stability in Gluconobacter oxydans: thermal stability is enhanced by addition of either D-gluconate or 5-keto-D-gluconate, or both [Adachi 1979, Ameyama 1982]; 40 °C (loss of activity after a few min) [Ameyama 1982]; 55 °C (5 min, in presence of D-gluconate or 5-dehydro-D-gluconate, even at 0.0001 mg/ml protein) [Ameyama 1982]
Stability in Gluconobacter oxydans: 75% loss of activity within a few days unless either D-gluconate or 5-dehydro-D-gluconate is added during storage or purification [Ameyama 1982]
Storage in Gluconobacter oxydans: 4°C, 10 mM phosphate buffer, pH 6.0, no added 2-mercaptoethanol, fully stable for at least 3 days [Saichana 2007]
Cloning in Gluconobacter oxydans: expression in Escherichia coli and Gluconobacter oxydans [Klasen 1992]; expressed in Escherichia coli BL21(DE3), expression levels vary from colony to colony, cells showing high enzyme expression tend to show less growth, expression system appears to be unstable as expression level decreases when subcultured for several times, best expression results with freshly transformed cells [Saichana 2007]
Purification in Gluconobacter oxydans: recombinant protein [Saichana 2007]
Application in Gluconobacter oxydans: synthesis (strain overexpressing enzyme plus Escherichia coli transhydrogenase sthA, enhanced accumulation of 5-ketoD-gluconate, precursor of L-(+)-tartaric acid) [Herrmann 2004]; food industry (production of 5-keto-D-gluconic acid that can be converted effectively into L-(+)-tartaric acid) [Elfari 2005, Merford 2006b]; analysis (enzymatic quantification of 5-keto-D-gluconate) [Saichana 2007]
Names used in Gluconobacter oxydans: pyrroloquinoline quinone-dependent gluconate-5-dehydrogenase [Elfari 2005]; QGA-5-DH [Elfari 2005]; GA5DH [Merford 2006a, Merford 2006b]; gluconate-5-dehydrogenase [Merford 2006a, Merford 2006b]; 5-keto D-gluconate reductase [Saichana 2007]; 5KGA reductase [Saichana 2007]; 5KGR [Saichana 2007]; GOX2187 gene product [Saichana 2007]

Protein in Gluconacetobacter liquefaciens: IFO 12388 [Chiyonobu 1975]; studied in [Ameyama 1974]
Substrates and products in Gluconacetobacter liquefaciens: D-gluconate + NADP+ -> 5-dehydro-D-gluconate + NADPH [Chiyonobu 1975]; 5-dehydro-D-fructose + NADPH -> D-fructose + NADP+ (23% of the activity with 5-dehydro-D-gluconate) [Ameyama 1974]; 5-dehydro-D-gluconate + NADPH <=> D-gluconate + NADP+ [Ameyama 1974]; D-fructose + NADPH -> 5-dehydro-D-fructose + NADP+ (42% of the activity with 5-dehydro-D-gluconate) [Ameyama 1974]; D-gluconate + NADP+ <=> 5-dehydro-D-gluconate + NADPH [Ameyama 1974]; D-glucono-delta-lactone + NADP+ -> ? (14% of the activity with D-gluconate) [Ameyama 1974]
Cofactors in Gluconacetobacter liquefaciens: NADP+ (cofactor) [Chiyonobu 1975, Ameyama 1974]; NADPH (cofactor) [Ameyama 1974]
Metals and ions in Gluconacetobacter liquefaciens: Cd2+ (1 mM, slight activation) [Ameyama 1974]; Fe3+ (1 mM, activation) [Ameyama 1974]; Li+ (1 mM, slight activation) [Ameyama 1974]; Mg2+ (1 mM, slight activation) [Ameyama 1974]
Activators (+) in Gluconacetobacter liquefaciens: EDTA (stimulation) [Ameyama 1974]
Inhibitors (-) in Gluconacetobacter liquefaciens: Cd2+ (1 mM, 29% inhibition) [Ameyama 1974]; Hg2+ (1 mM, 97% inhibition) [Ameyama 1974]; NEM (1 mM, 82% inhibition) [Ameyama 1974]; PCMB (1 mM, 94% inhibition) [Ameyama 1974]; Sn2+ (1 mM, 20% inhibition) [Ameyama 1974]; sodium lauryl sulfate (1 mM, 76% inhibition) [Ameyama 1974]
KM in Gluconacetobacter liquefaciens: 0.016 mM for NADP+ [Ameyama 1974]; 0.9 mM for 5-Dehydro-D-gluconate [Ameyama 1974]; 18 mM for D-gluconate [Ameyama 1974]
Molecular weight in Gluconacetobacter liquefaciens: 110000 Da (gel filtration) [Ameyama 1974]
pH optimum in Gluconacetobacter liquefaciens: 7.5 (reduction of 5-dehydro-D-gluconate) [Ameyama 1974]; 10 (oxidation of D-gluconate in presence of NADP+) [Ameyama 1974]
pH range in Gluconacetobacter liquefaciens: 4.5-8.5 (pH 4.5: about 70% of maximal activity, pH 8.5: about 60% of maximal activity, reduction of 5-dehydro-D-gluconate) [Ameyama 1974]; 8-12 (pH 8.0: about 30% of maximal activity, pH 12.0: 35% of maximal activity, oxidation of D-gluconate) [Ameyama 1974]
Temperature optimum in Gluconacetobacter liquefaciens: 50 °C (reduction of 5-dehydro-D-gluconate and oxidation of D-gluconate) [Ameyama 1974]
Thermal stability in Gluconacetobacter liquefaciens: 50 °C (pH 7.5, 10 min, stable up to) [Ameyama 1974]; 70 °C (10 min, pH 7.5, about 75% loss of activity) [Ameyama 1974]
Stability in Gluconacetobacter liquefaciens: unstable to dialysis in a cold room, in presence of sulfhydryl compounds, EDTA, sucrose and/or glycerol [Ameyama 1974]
Storage in Gluconacetobacter liquefaciens: 5°C, pH 7.5, 0.01 M potassium phosphate buffer, 3 d, complete loss of activity [Ameyama 1974]
Purification in Gluconacetobacter liquefaciens: partial [Ameyama 1974]

Protein in Aspergillus niger: G3XRE5 [Kuivanen 2018]
Substrates and products in Aspergillus niger: 5-dehydro-D-gluconate + NADPH + H+ <=> D-gluconate + NADP+ [Kuivanen 2018]; D-gluconate + NADP+ <=> 5-dehydro-D-gluconate + NADPH + H+ [Kuivanen 2018]
Cofactors in Aspergillus niger: no activity with NAD+/NADH [Kuivanen 2018]; NADP+ [Kuivanen 2018]; NADPH [Kuivanen 2018]
KM in Aspergillus niger: 3.2 mM for 5-Dehydro-D-gluconate (pH 7.0, temperature not specified in the publication) [Kuivanen 2018]; 3.2 mM for 5-Dehydro-D-gluconate (pH 7, temperature not specified in the publication) [Kuivanen 2018]; 8.4 mM for D-gluconate (pH 8.0, temperature not specified in the publication) [Kuivanen 2018]; 8.4 mM for D-gluconate (pH 8, temperature not specified in the publication) [Kuivanen 2018]
kcat in Aspergillus niger: 2-3.7 s-1 for 5-Dehydro-D-gluconate (pH 7.0, temperature not specified in the publication) [Kuivanen 2018]; 2-3.7 s-1 for 5-Dehydro-D-gluconate (pH 7, temperature not specified in the publication) [Kuivanen 2018]; 2.6 s-1 for D-gluconate (pH 8.0, temperature not specified in the publication) [Kuivanen 2018]; 2.6 s-1 for D-gluconate (pH 8, temperature not specified in the publication) [Kuivanen 2018]
Function in Aspergillus niger: malfunction (the disruption of the gene, gluF, by CRISPR/Cas9 in the filamentous fungus Aspergillus niger results in a strain unable to catabolise D-glucuronate) [Kuivanen 2018]; metabolism (the enzyme is involved in the pathway for D-glucuronate catabolism in fungi) [Kuivanen 2018]; physiological function (gene disruption results in a strain unable to catabolise D-glucuronate. A pathway for D-glucuronate catabolism is suggested with the intermediates L-gulonate, 2-keto-L-gulonate, L-idonate, 5-keto-D-gluconate, D-gluconate and D-gluconate-6-phosphate) [Kuivanen 2018]
Names used in Aspergillus niger: 5-keto-D-gluconate reductase [Kuivanen 2018]; GluF [Kuivanen 2018]; NADPH-dependent 5-keto-D-gluconate reductase [Kuivanen 2018]

Protein in Streptococcus suis: A4VVQ2 [Zhang 2009]; studied in [Shi 2014]
Natural substrates and products in Streptococcus suis: D-gluconate + NAD+ <=> 5-dehydro-D-gluconate + NADH + H+ [Shi 2014]; D-gluconate + NADP+ <=> 5-dehydro-D-gluconate + NADPH + H+ [Shi 2014]
Cofactors in Streptococcus suis: NAD+ [Shi 2014]; NADP+ [Shi 2014]
Function in Streptococcus suis: physiological function (the enzyme prevents the formation of ectopic Z rings during Streptococcus suis cell division and plays a role in septum constriction) [Shi 2014]
Subunits in Streptococcus suis: homotetramer (4 * 29000, X-ray diffraction and SDS-PAGE) [Zhang 2009]
Molecular weight in Streptococcus suis: 29000 Da (4 * 29000, X-ray diffraction and SDS-PAGE) [Zhang 2009]; 100000 Da (gel filtration) [Zhang 2009]; 132000 Da (native-PAGE) [Zhang 2009]
Cloning in Streptococcus suis: expressed as fusion protein with a N-terminal His6 tag in Escherichia coli strain BL21 (DE3) [Zhang 2009]; expressed in Escherichia coli BL21(DE3) cells [Shi 2014]
Purification in Streptococcus suis: glutathione Sepharose column chromatography and Superdex 200 gel filtration [Shi 2014]
Names used in Streptococcus suis: GA5DH [Zhang 2009, Shi 2014]; gluconate 5-dehydrogenase [Zhang 2009]

Protein in Escherichia coli / Klebsiella sp.: studied in [De Ley 1966]
Natural substrates and products in Escherichia coli / Klebsiella sp.: 5-dehydro-D-gluconate + NADPH -> D-gluconate + NADP+ (inducible enzyme) [De Ley 1966]
Substrates and products in Escherichia coli / Klebsiella sp.: 5-dehydro-D-gluconate + NADH -> D-gluconate + NAD+ (reaction proceeds twice as fast with NADH as with NADPH) [De Ley 1966]; 5-dehydro-D-gluconate + NADPH -> D-gluconate + NADP+ [De Ley 1966]
Cofactors in Escherichia coli / Klebsiella sp.: NADH (cofactor) [De Ley 1966]; NADPH (cofactor) [De Ley 1966]
pH optimum in Escherichia coli / Klebsiella sp.: 6-7 (reduction of 5-dehydro-D-gluconate) [De Ley 1966]; 10-11 (oxidation of D-gluconate) [De Ley 1966]

Protein in Gluconobacter oxydans IFO 12528: sldA (Q70JN9), sldB (Q70JP0) (sldA (Q70JN9): large subunit; recombinant enzyme; sldB (Q70JP0): small subunit; recombinant enzyme) [Salusjarvi 2004]
Substrates and products in Gluconobacter oxydans IFO 12528: 2,3-butanediol + NAD+ -> ? + NADH (169% of activity with D-sorbitol) [Salusjarvi 2004]; D-arabitol + NAD+ -> ? + NADH (130% of activity with D-sorbitol) [Salusjarvi 2004]; D-gluconic acid + NAD+ -> ? + NADH (8% of activity with D-sorbitol) [Salusjarvi 2004]; D-mannitol + NAD+ -> ? + NADH (74% of activity with D-sorbitol) [Salusjarvi 2004]; D-sorbitol + NAD+ -> ? + NADH [Salusjarvi 2004]

Protein in Klebsiella pneumoniae subsp. pneumoniae / Klebsiella pneumoniae subsp. rhinoscleromatis / Klebsiella quasipneumoniae subsp. quasipneumoniae / Klebsiella quasipneumoniae subsp. similipneumoniae / Klebsiella variicola: studied in [Chen 2016]
Natural substrates and products in Klebsiella pneumoniae subsp. pneumoniae / Klebsiella pneumoniae subsp. rhinoscleromatis / Klebsiella quasipneumoniae subsp. quasipneumoniae / Klebsiella quasipneumoniae subsp. similipneumoniae / Klebsiella variicola: 5-dehydro-D-gluconate + NADH + H+ -> D-gluconate + NAD+ [Chen 2016]; 5-dehydro-D-gluconate + NADPH + H+ -> D-gluconate + NADP+ [Chen 2016]
Cofactors in Klebsiella pneumoniae subsp. pneumoniae / Klebsiella pneumoniae subsp. rhinoscleromatis / Klebsiella quasipneumoniae subsp. quasipneumoniae / Klebsiella quasipneumoniae subsp. similipneumoniae / Klebsiella variicola: NADH [Chen 2016]; NADPH [Chen 2016]
Names used in Klebsiella pneumoniae subsp. pneumoniae / Klebsiella pneumoniae subsp. rhinoscleromatis / Klebsiella quasipneumoniae subsp. quasipneumoniae / Klebsiella quasipneumoniae subsp. similipneumoniae / Klebsiella variicola: 5-keto-D-gluconate 5-reductase [Chen 2016]

Protein in Lentibacter algarum: A0A1H3NGY9 [Tian 2020]
Subunits in Lentibacter algarum: tetramer [Tian 2020]
Crystal structure in Lentibacter algarum: hanging-drop method, crystal structure solved at 2.1 A resolution. The crystal belongs to the monoclinic system, with space group P1 and unit-cell parameters a: 55.42, b: 55.48, c: 79.16 A, alpha: 100.51°, beta: 105.66°, gamma: 97.99° [Tian 2020]
Cloning in Lentibacter algarum: recombinantly expressed in Escherichia coli [Tian 2020]
Names used in Lentibacter algarum: GA5DH [Tian 2020]

Protein in Penicillium chrysogenum: studied in [Pitt 1985]
Natural substrates and products in Penicillium chrysogenum: 5-dehydro-D-gluconate + NADPH -> D-gluconate + NADP+ (enzyme is involved in gluconate metabolism) [Pitt 1985]
Substrates and products in Penicillium chrysogenum: 5-dehydro-D-gluconate + NADPH -> D-gluconate + NADP+ [Pitt 1985]
Cofactors in Penicillium chrysogenum: NADPH (cofactor) [Pitt 1985]

Protein in Gluconobacter oxydans DSM 2343 (ATCC 621H): strain DSM2343 (ATCC 621H) [Merford 2006b]
Substrates and products in Gluconobacter oxydans DSM 2343 (ATCC 621H): D-gluconate + NADP+ -> 5-dehydro-D-gluconate + NADPH [Merford 2006b]; D-glucose + ? -> 5-keto-D-gluconic acid + ? [Merford 2006b]; sorbitol + NAD+ -> ? + NADH [Merford 2006b]

Protein in Acetobacter aceti: IFO 3281 and IFO 3284 [Chiyonobu 1975]
Substrates and products in Acetobacter aceti: D-gluconate + NADP+ -> 5-dehydro-D-gluconate + NADPH [Chiyonobu 1975]
Cofactors in Acetobacter aceti: NADP+ (cofactor) [Chiyonobu 1975]

Protein in Acetobacter acetigenus: IFO 3277 [Chiyonobu 1975]
Substrates and products in Acetobacter acetigenus: D-gluconate + NADP+ -> 5-dehydro-D-gluconate + NADPH [Chiyonobu 1975]
Cofactors in Acetobacter acetigenus: NADP+ (cofactor) [Chiyonobu 1975]

Protein in Acetobacter ascendens: IFO 3299 [Chiyonobu 1975]
Substrates and products in Acetobacter ascendens: D-gluconate + NADP+ -> 5-dehydro-D-gluconate + NADPH [Chiyonobu 1975]
Cofactors in Acetobacter ascendens: NADP+ (cofactor) [Chiyonobu 1975]

Protein in Acetobacter orleanensis: IFO 3129 [Chiyonobu 1975]
Substrates and products in Acetobacter orleanensis: D-gluconate + NADP+ -> 5-dehydro-D-gluconate + NADPH [Chiyonobu 1975]
Cofactors in Acetobacter orleanensis: NADP+ (cofactor) [Chiyonobu 1975]

Protein in Acetobacter pasteurianus: Acetobacter kuetzingianus, IFO 3222; IFO 3298 [Chiyonobu 1975]
Substrates and products in Acetobacter pasteurianus: D-gluconate + NADP+ -> 5-dehydro-D-gluconate + NADPH [Chiyonobu 1975]
Cofactors in Acetobacter pasteurianus: NADP+ (cofactor) [Chiyonobu 1975]

Protein in Frateuria aurantia: IFO 3245 and IFO 3247 [Chiyonobu 1975]
Substrates and products in Frateuria aurantia: D-gluconate + NADP+ -> 5-dehydro-D-gluconate + NADPH [Chiyonobu 1975]
Cofactors in Frateuria aurantia: NADP+ (cofactor) [Chiyonobu 1975]

Protein in Gluconobacter albidus: IFO 3250 [Chiyonobu 1975]
Substrates and products in Gluconobacter albidus: D-gluconate + NADP+ -> 5-dehydro-D-gluconate + NADPH [Chiyonobu 1975]
Cofactors in Gluconobacter albidus: NADP+ (cofactor) [Chiyonobu 1975]

Protein in Gluconobacter cerinus: IFO 3262, IFO 3265 and IFO 3267 [Chiyonobu 1975]
Substrates and products in Gluconobacter cerinus: D-gluconate + NADP+ -> 5-dehydro-D-gluconate + NADPH [Chiyonobu 1975]
Cofactors in Gluconobacter cerinus: NADP+ (cofactor) [Chiyonobu 1975]

Protein in Gluconobacter gluconicus: IFO 3171 [Chiyonobu 1975]
Substrates and products in Gluconobacter gluconicus: D-gluconate + NADP+ -> 5-dehydro-D-gluconate + NADPH [Chiyonobu 1975]
Cofactors in Gluconobacter gluconicus: NADP+ (cofactor) [Chiyonobu 1975]

Protein in Gluconobacter roseus: IFO 3990 [Chiyonobu 1975]
Substrates and products in Gluconobacter roseus: D-gluconate + NADP+ -> 5-dehydro-D-gluconate + NADPH [Chiyonobu 1975]
Cofactors in Gluconobacter roseus: NADP+ (cofactor) [Chiyonobu 1975]

Protein in Gluconobacter sphaericus: IFO 12467 [Chiyonobu 1975]
Substrates and products in Gluconobacter sphaericus: D-gluconate + NADP+ -> 5-dehydro-D-gluconate + NADPH [Chiyonobu 1975]
Cofactors in Gluconobacter sphaericus: NADP+ (cofactor) [Chiyonobu 1975]

Protein in Komagataeibacter xylinus: IFO 3288 [Chiyonobu 1975]
Substrates and products in Komagataeibacter xylinus: D-gluconate + NADP+ -> 5-dehydro-D-gluconate + NADPH [Chiyonobu 1975]
Cofactors in Komagataeibacter xylinus: NADP+ (cofactor) [Chiyonobu 1975]

Protein in Klebsiella pneumoniae subsp. pneumoniae DSM 30104T / Klebsiella pneumoniae subsp. rhinoscleromatis ATCC 13884T / Klebsiella quasipneumoniae subsp. quasipneumoniae 01A030T / Klebsiella quasipneumoniae subsp. similipneumoniae 07A044T / Klebsiella variicola DSM 15968T: studied in [Chen 2016]
Natural substrates and products in Klebsiella pneumoniae subsp. pneumoniae DSM 30104T / Klebsiella pneumoniae subsp. rhinoscleromatis ATCC 13884T / Klebsiella quasipneumoniae subsp. quasipneumoniae 01A030T / Klebsiella quasipneumoniae subsp. similipneumoniae 07A044T / Klebsiella variicola DSM 15968T: 5-dehydro-D-gluconate + NADH + H+ -> D-gluconate + NAD+ [Chen 2016]; 5-dehydro-D-gluconate + NADPH + H+ -> D-gluconate + NADP+ [Chen 2016]

Protein in Streptococcus suis 05ZYH33: studied in [Shi 2014]
Natural substrates and products in Streptococcus suis 05ZYH33: D-gluconate + NAD+ <=> 5-dehydro-D-gluconate + NADH + H+ [Shi 2014]; D-gluconate + NADP+ <=> 5-dehydro-D-gluconate + NADPH + H+ [Shi 2014]

Protein in Aspergillus niger ATCC 1015: G3XRE5 [Kuivanen 2018]
Substrates and products in Aspergillus niger ATCC 1015: 5-dehydro-D-gluconate + NADPH + H+ <=> D-gluconate + NADP+ [Kuivanen 2018]; D-gluconate + NADP+ <=> 5-dehydro-D-gluconate + NADPH + H+ [Kuivanen 2018]

Natural substrates and products in Penicillium chrysogenum Westling: 5-dehydro-D-gluconate + NADPH -> D-gluconate + NADP+ (enzyme is involved in gluconate metabolism) [Pitt 1985]
Substrates and products in Penicillium chrysogenum Westling: 5-dehydro-D-gluconate + NADPH -> D-gluconate + NADP+ [Pitt 1985]

References:
[Pitt 1985] Pitt, D.; Mosley, M.J. Enzymes of gluconate metabolism and glycolysis in Penicillium notatum (1985), Antonie van Leeuwenhoek, 51, 353-364.
[Chiyonobu 1975] Chiyonobu, T.; Shinagawa, E.; Adachi, O.; Ameyama, M. Distribution of 2-ketogluconate reductase and 5-ketogluconate reductase in acetic acid bacteria (1975), Agric. Biol. Chem., 39, 2425-2427.
[Adachi 1979] Adachi, O.; Shinagawa, E.; Matsushita, K.; Ameyama, M. Crystallization and properties of 5-keto-D-gluconate reductase from Gluconobacter suboxydans (1979), Agric. Biol. Chem., 43, 75-83.
[Ameyama 1982] Ameyama, M.; Adachi, O. 5-keto-D-Gluconate reductase from Gluconobacter suboxydans (1982), Methods Enzymol., 89, 198-202.
[De Ley 1966] De Ley, J. 5-Ketogluconic acid reductase (1966), Methods Enzymol., 9, 200-203.
[Ameyama 1974] Ameyama, M.; Chiyonobu, T.; Adachi, O. Purification and properties of 5-ketogluconate reductase from Gluconobacter liquefaciens (1974), Agric. Biol. Chem., 38, 1377-1382.
[Klasen 1992] Klasen, R.; Bringer-Meyer, S.; Sahm, H. Investigation of 5-ketogluconate formation by Gluconobacter oxydans (1992), DECHEMA Biotechnol. Conf., 5, 109-112.
[Herrmann 2004] Herrmann, U.; Merfort, M.; Jeude, M.; Bringer-Meyer, S.; Sahm, H. Biotransformation of glucose to 5-keto-D-gluconic acid by recombinant Gluconobacter oxydans DSM 2343 (2004), Appl. Microbiol. Biotechnol., 64, 86-90.
[Salusjarvi 2004] Salusjarvi, T.; Povelainen, M.; Hvorslev, N.; Eneyskaya, E.V.; Kulminskaya, A.A.; Shabalin, K.A.; Neustroev, K.N.; Kalkkinen, N.; Miasnikov, A.N. Cloning of a gluconate/polyol dehydrogenase gene from Gluconobacter suboxydans IFO 12528, characterisation of the enzyme and its use for the production of 5-ketogluconate in a recombinant Escherichia coli strain (2004), Appl. Microbiol. Biotechnol., 65, 306-314.
[Elfari 2005] Elfari, M.; Ha, S.W.; Bremus, C.; Merfort, M.; Khodaverdi, V.; Herrmann, U.; Sahm, H.; Gorisch, H. A Gluconobacter oxydans mutant converting glucose almost quantitatively to 5-keto-D-gluconic acid (2005), Appl. Microbiol. Biotechnol., 66, 668-674.
[Merford 2006a] Merford, M.; Herrmann, U.; Bringer-Meyer, S.; Sahm, H. High-yield 5-keto-D-gluconic acid formation is mediated by soluble and membrane-bound gluconate-5-dehydrogenases of Gluconobacter oxydans (2006), Appl. Microbiol. Biotechnol., 73, 443-4051.
[Merford 2006b] Merford, M.; Herrmann, U.; Ha, S.W.; Elfari, M.; Ha, S.W.; Bringer-Meyer, S.; Goerisch, H.; Sahm, H. Modification of the membrane-bound glucose oxidation system in Gluconobacter oxydans significantly increases gluconate and 5-keto-D-gluconic acid accumulation (2006), J. Biotechnol., 1, 556-563.
[Saichana 2007] Saichana, I.; Ano, Y.; Adachi, O.; Matsushita, K.; Toyama, H. Preparation of enzymes required for enzymatic quantification of 5-keto-D-gluconate and 2-keto-D-gluconate (2007), Biosci. Biotechnol. Biochem., 71, 2478-2486.
[Zhang 2009] Zhang, Q.; Peng, H.; Gao, F.; Liu, Y.; Cheng, H.; Thompson, J.; Gao, G.F. Structural insight into the catalytic mechanism of gluconate 5-dehydrogenase from Streptococcus suis: Crystal structures of the substrate-free and quaternary complex enzymes (2009), Protein Sci., 18, 294-303.
[Chen 2016] Chen, M.; Li, Y.; Li, S.; Tang, L.; Zheng, J.; An, Q. Genomic identification of nitrogen-fixing Klebsiella variicola, K. pneumoniae and K. quasipneumoniae (2016), J. Basic Microbiol., 56, 78-84.
[Shi 2014] Shi, Z.; Xuan, C.; Han, H.; Cheng, X.; Wang, J.; Feng, Y.; Srinivas, S.; Lu, G.; Gao, G.F. Gluconate 5-dehydrogenase (Ga5DH) participates in Streptococcus suis cell division (2014), Protein Cell, 5, 761-769.
[Kuivanen 2018] Kuivanen, J.; Richard, P. NADPH-dependent 5-keto-D-gluconate reductase is a part of the fungal pathway for D-glucuronate catabolism (2018), FEBS Lett., 592, 71-77 .
[Tian 2020] Tian, D.; Fu, X.; Cao, W.; Yuan, H. Crystal structure of gluconate 5-dehydrogenase from Lentibacter algarum (2020), Acta Crystallogr. Sect. F, 76, 228-234 .